# (S)-3-Hydroxyisobutyrate
KEGG compound C06001

Properties:
* Formula: C4H8O3
* Exact mass: 104.0473
* Mol weight: 104.10

Reactions:
* (S)-3-Hydroxyisobutyryl-CoA + H2O <=> CoA + (S)-3-Hydroxyisobutyrate (R05064, EC 3.1.2.4)
* (S)-3-Hydroxyisobutyrate + NAD+ <=> (S)-Methylmalonate semialdehyde + NADH + H+ (R05066, EC 1.1.1.31, 1.1.1.35)

Pathways:
* Valine, leucine and isoleucine degradation (map00280)
* Metabolic pathways (map01100)

Cross-references:
* PubChem: 8275
* ChEBI: 37373 62638
* PDB-CCD: HUI[PDBj]
* J-GLOBAL: J61.903E
